euphol biosynthetic gene cluster from Arabidopsis thaliana (MIBiG BGC0002401)

Organism: Arabidopsis thaliana (NCBI taxon 3702)
Biosynthetic class: terpene
Locus: CP002686.1, positions 19428888-19461706. Evidence linking the locus to the compound: Knock-out studies; Heterologous expression
Annotation: completeness unknown, quality questionable.

Compounds
- euphol: also called (20R)-(+)-triucalla-8, Euphol (6CI), Euphol, 24-dienol, (+)-Euphol, Eupha-8, 5alpha-Eupha-8, 24-diene-3beta-ol, Euphadienol 514-47-6, CHEBI:4940, 24-dien-3beta-ol, alpha-Euphol; C30H50O, 426.3862 Da; SMILES C[C@H](CCC=C(C)C)[C@@H]1CC[C@]2([C@]1(CCC3=C2CC[C@@H]4[C@@]3(CC[C@@H](C4(C)C)O)C)C)C; structure evidence: NMR [doi:10.1111/nph.16338]; database ids pubchem:441678, chebi:4940

Genes, in cluster order
- OEP7 (AT3G52420, AEE78944.1): outer envelope membrane protein 7
- PAD4 (AT3G52430, AEE78945.1): alpha/beta-Hydrolases superfamily protein
- AT3G52440 (ANM65573.1): Dof-type zinc finger DNA-binding family protein
- AT3G52440_rename1 (AEE78946.1): Dof-type zinc finger DNA-binding family protein
- PUB22 (AT3G52450, AEE78947.1): plant U-box 22
- AT3G52460 (AEE78948.1): hydroxyproline-rich glycoprotein family protein
- AT3G52470 (AEE78949.1): Late embryogenesis abundant (LEA) hydroxyproline-rich glycoprotein family
- AT3G52480 (AEE78950.1): transmembrane protein
- AT3G52490 (AEE78951.1): Double Clp-N motif-containing P-loop nucleoside triphosphate hydrolases superfamily protein. predicted role: other

References: PMID 31769874, doi:10.1111/nph.16338